Pathway figure: Stromal niche for epithelial stem cells: a template for regeneration and a brake on malignancy
Paper: The stromal niche for epithelial stem cells: a template for regeneration and a brake on malignancy. Kelsey J. Roberts, et al. Cancer Cell. ;32(4):404-410. PMC5679442, F1
Automatic matches of the figure's words to Homo sapiens gene names (unchecked): SHH, WNT2, BMP4, HGF, IGF1, BMP7, FGF7, GHR, ESR1

Caption: A. Bladder. Shh derived from bladder epithelium, upregulated in response to injury, activates Gli transcription factors in the bladder stroma, which induce transcription of secreted factors including proliferative factors (Wnt2/4) and differentiative factors (Bmp4/5) that regulate the activity of epithelial stem cells.B. Mammary gland. Tgfβ produced by mammary epithelial cells induces expression in adjacent stromal cells of the major Hedgehog pathway transcriptional effector, Gli2. Gli2 in turn activates transcription of receptors for the mammatrophic hormones estrogen and growth hormone (Esr1, Ghr), thereby entraining the niche to regulation by mammatrophic hormones that control pubertal growth. The targets that respond to Gli2 and/or mammatrophic hormones include a set of secreted paracrine signals (Wnt2, Igf1, Hgf, Fgf7, Bmp7), some of which are known to support mammary epithelial stem cell proliferation/renewal, and others likely to play roles in differentiation and ductal morphogenesis.
